Rilmazafone
KEGG drug group DG01307

Class:
  Neuropsychiatric agent
  DG01835  Benzodiazepine sedative-hypnotics
  DG03202  Hypnotic
  DG01567  GABA-A receptor agonist
  Metabolizing enzyme substrate
  DG01633  CYP3A/CYP3A4 substrate
  DG02913  CYP3A4 substrate
  DG02970  CES substrate

Members:
  D08481  Rilmazafone (INN)
  D01564  Rilmazafone hydrochloride hydrate (JP19)  <JP>
